MNXR193930: NAD(P)H dehydrogenase (quinone)

Reaction: NAD(P) (MNXM137) + a quinol (MNXM4100) = NAD(P)H (MNXM162231) + a quinone (MNXM2499)
Not balanced or not checked.
Compounds:
- NAD(P) (MNXM137; metacycM:NAD-P-OR-NOP), C21H25N7O14P2*, charge -1, SMILES [*]O[C@@H]1[C@H](O)[C@@H](COP(=O)([O-])OP(=O)([O-])OC[C@H]2O[C@@H]([N+]3=CC=CC(C(N)=O)=C3)[C@H](O)[C@@H]2O)O[C@H]1N1C=NC2=C(N)N=CN=C21
- a quinol (MNXM4100; metacycM:Reduced-Quinones), C6H2O2*4, charge 0, SMILES [*]C1=C([*])C(O)=C([*])C([*])=C1O
- NAD(P)H (MNXM162231; metacycM:NADH-P-OR-NOP), C21H26N7O14P2*, charge -2, SMILES [*]O[C@@H]1[C@H](O)[C@@H](COP(=O)([O-])OP(=O)([O-])OC[C@H]2O[C@@H](N3C=CCC(C(N)=O)=C3)[C@H](O)[C@@H]2O)O[C@H]1N1C=NC2=C1N=CN=C2N
- a quinone (MNXM2499; metacycM:Quinones), C6O2*4, charge 0, SMILES [*]C1=C([*])C(=O)C([*])=C([*])C1=O
EC numbers: 1.6.5.2 (NAD(P)H dehydrogenase (quinone))

The same reaction in each source database:
- MetaCyc RXN0-7386: a quinone + NAD(P)H + H+ => a quinol + NAD(P)+
